ER stress and ROS in NAFLD/NASH
Redox mechanisms in hepatic chronic wound healing and fibrogenesis. Erica Novo, et al. Fibrogenesis Tissue Repair. 2008;1:5-5. PMC2584013, Figure 25

ER stress and ROS in NAFLD/NASH. This figure describes the most relevant features of ER stress following excess accumulation of FFAs in hepatocytes and also involving oxidative stress and ROS (the latter may originate in NAFLD from deranged mitochondria, CYP2E1 and CYP4A isoforms, or from peroxisomes). On the basis of what is described in the text (sections 'ROS and oxidative stress-related reactive intermediates in NAFLD and NASH: their generation and the role in causing steatosis' and 'Free fatty acids, endoplasmic reticulum stress, oxidative stress and cell death: hepatocyte injury in NAFLD but not only'), the following major features can be offered. a) When the UPR response fails to solve the problem of protein folding caused by different conditions able to induce ER stress (see text for details), including increases in FFA levels, this is followed by an induction of apoptotic cell death that can use both mitochondrial pathways as well as other independent pathways. b) ROS and oxidative stress are able to disrupt ER functions, a major cause seemingly being ROS-dependent increased release of calcium from ER stores: excess calcium has been reported to induce mitochondrial outer membrane permeabilization and, in turn, increased mitochondrial ROS release as a further contribution to increased intracellular levels by other sources and causes operating in NAFLD-related hepatocytes. c) In such a complex scenario, ER stress can result in apoptosis by a number of mechanisms, including: damage to mitochondria leading to cytochrome release, apoptosome formation and related sequential activation of executioner caspase 9 and 3; IRE-1 recruitment of TRAF-2 in order to activate either ASK-1 and then JNK, a potentially pro-apoptotic pathway that can be further sustained by ROS, or (at least in mice) caspase 12, which, in turn, can activate caspases 9 and 3; and activation of PERK and ATF6 (p90), which can lead through nuclear translocation of ATF4 and ATF6(p50), respectively, to transcriptional up-regulation of CHOP, a factor that promotes apoptosis by either inhibiting expression of Bcl-XL or up-regulating expression of pro-apoptotic proteins such as Gadd34, Trb3 and Dr5.

Automatic matches of the figure's words to Homo sapiens gene names (unchecked): ATF6, ATF4, TRB, TRAF2, BAX
